EC 1.6.2.4, NADPH---hemoprotein reductase (SABIO-RK enzyme)
Other names: NADPH:hemoprotein oxidoreductase; CPR; FAD-cytochrome c reductase; NADP---cytochrome c reductase; NADP---cytochrome reductase; NADPH-dependent cytochrome c reductase; NADPH:P-450 reductase; NADPH:ferrihemoprotein oxidoreductase; NADPH---cytochrome P-450 oxidoreductase; NADPH---cytochrome c oxidoreductase; NADPH---cytochrome c reductase; NADPH---cytochrome p-450 reductase; NADPH---ferricytochrome c oxidoreductase; NADPH---ferrihemoprotein reductase; TPNH2 cytochrome c reductase; TPNH-cytochrome c reductase; aldehyde reductase (NADPH-dependent); cytochrome P-450 reductase; cytochrome c reductase (reduced nicotinamide adenine dinucleotide phosphate, NADPH, NADPH-dependent); dihydroxynicotinamide adenine dinucleotide phosphate-cytochrome c reductase; ferrihemoprotein P-450 reductase; reduced nicotinamide adenine dinucleotide phosphate-cytochrome c reductase; reductase, cytochrome c (reduced nicotinamide adenine dinucleotide phosphate)
Class: Oxidoreductases > Acting on NADH or NADPH > With a cytochrome as acceptor

Reactions measured:
- H+ + NADPH + 2 Ferricytochrome <-> NADP+ + 2 Ferrocytochrome
- NADH + H+ + Cytochrome c <-> NAD+ + Reduced cytochrome c
- H+ + NADPH + 2 Ferricytochrome c <-> NADP+ + 2 Ferrocytochrome c
- H+ + NADPH + Cytochrome c <-> NADP+ + Reduced cytochrome c
- H+ + NADPH + 2,6-Dichloroindophenol <-> NADP+ + Reduced 2,6-dichlorophenolindophenol
- NADPH + 2 Hexacyanoferrate(III) <-> H+ + NADP+ + 2 Hexacyanoferrate(II)